Regulon: BetI regulon
Organism: Citrobacter koseri ATCC BAA-895
Source: RegPrecise 3
Regulator type: Transcription factor
Regulation mode: repressor
Size: 4 genes in 2 operons
Method: comparative genomics reconstruction; positions are relative to the first gene's start codon
Biological process: Glycine betaine synthesis
Effector: Choline
Regulator family: TetR
Regulator locus tag: CKO_02582
Regulog: BetI - Enterobacteriales

Regulated operons:
- betT. Site: TTGATTGGACGTTCAATATA at -236 (score 6.7). Genes: betT (CKO_02581): choline transporter of high affinity.
- betI-betB-betA. Site: TATATTGAACGTCCAATCAA at -48 (score 6.6). Genes: betI (CKO_02582): transcriptional regulator of glycine betaine synthesis; betB (CKO_02583): betaine aldehyde dehydrogenase, NAD-dependent; betA (CKO_02584): choline dehydrogenase.
